Organism: Homo sapiens

Regulation collected from pathway and interaction resources:
- Signalling regulators without a cited paper, each activates [this complex]: GINS1+GINS2+GINS3+GINS4 [KEGG-MEDICUS]

Intercellular roles and location: intracellular

Target: CDC6+CDT1+ORC1+ORC2+ORC3+ORC4+ORC5+ORC6
Identifier: complex of O43913_O43929_Q13415_Q13416_Q99741_Q9H211_Q9UBD5_Q9Y5N6